immunomycin
Homo sapiens, Comparative Toxicogenomics Database, MeSH C058028

Interactions in context:
- [Okadaic Acid co-treated with immunomycin] results in increased phosphorylation of MAPT protein (PMID 7723735)
